Ahnak1-dysferlin complex
Rattus norvegicus, CORUM

The authors provide evidence for a functional cooperation between dysferlin and AHNAK during muscle regeneration.

Functions: plasma membrane organization; muscle organ development; plasma membrane
Disease: Dysf is involved in autosomal recessive limb girdle muscular dystrophy 2B (LGMD2B), Miyoshi myopathy (MM) and distal anterior compartment myopathy (DMAT).
Cell line: muscle
Purification: coimmunoprecipitation; mass spectrometry studies of complexes
Reference: PMID 17185750

Subunits (2):
- Ahnak (AHNAK nucleoprotein): AHNAK 1
- Dysf (dysferlin): Dysferlin (Predicted), isoform CRA_a
